OPN-mediated fibrosis in DKD
Pathomechanisms of Diabetic Kidney Disease. Satyesh K. Sinha, et al. J Clin Med. 2023 Dec;12(23). PMC10707303, F7

OPN-mediated fibrosis in DKD. The diagram illustrates OPN-mediated signaling pathways. The detrimental impacts of OPN occur via its interaction with receptors, integrins, and CD44. Binding to these receptors leads to significant proinflammatory functions, enabling OPN to trigger the activation of various pathways, including cell survival, cell proliferation, angiogenesis, migration, and fibrosis. Abbreviations: OPN: osteopontin, ntOPN: N-terminal osteopontin, TGF-β: transforming growth factor-β, ERK/MAPK: extracellular signal-regulated kinase/mitogen-activated protein kinase, JNK/MAPK: jun N-terminal kinase/mitogen-activated protein kinase, PI3K/AKT/mTOR: phosphatidylinositol-3-kinase/Ak strain transforming/mammalian target of rapamycin, FAK/ERK1/2/NF-κB: focal adhesion kinase/extracellular signal-regulated kinase 1 and 2/nuclear factor kappa B

Automatic matches of the figure's words to Homo sapiens gene names (unchecked): SPP1, ITGA1, ITGA10, ITGA11, ITGA2, ITGA2B, ITGA3, ITGA4, ITGA5, ITGA6, ITGA7, ITGA8, ITGA9, ITGAD, ITGAE, ITGAL, ITGAM, ITGAV, ITGAX, ITGB1, ITGB2, ITGB3, ITGB4, ITGB5, ITGB6, ITGB7, ITGB8, ITGBL1, CD44, TGFB1, TGFB2, TGFB3, PIK3CA, PIK3CB, PIK3CD, PIK3CG, PIK3R3, PIK3R4, PIK3R5, PIK3R6, PIK3R1, PIK3R2, EPHB2, MAPK1, MAPK3, MAPK11, MAPK12, MAPK13, MAPK14, MAPK8, MAPK9, MAPK10, AKT1, AKT2, AKT3, NFKB1, MTOR, PTK2, RELA, RELB, REL, NFKB2
